Caption: Information adapted from reference [4]. Used with permission from the BMJ Publishing Group Ltd. License number: 6100130409812.
Paper: Carcinoid Heart Disease Revealing the Burden of a Neuroendocrine Tumour: A Case Report. Alexander Muacevic, et al. Cureus. 2025 Oct 2;17(10). PMC12579504, F4
Pathway figure: Biochemical Pathway for the Synthesis and Degradation of Serotonin (5-Hydroxytryptamine)
